Organism: Homo sapiens
Modification: dephosphorylation

Substrates and sites (the sources may list a subunit or partner of the modifying enzyme):
- MAPK1: Tyr187 [SIGNOR; PMID 11493009]
- MAPK7: Tyr221 [DEPOD, SIGNOR; PMID 12042304]
- PXN: Tyr88 [SIGNOR; PMID 20133777]
- STAT3: Tyr705 [SIGNOR; PMID 17360477]

Enzyme: PTPRR
Protein name: Receptor-type tyrosine-protein phosphatase R